A KEGG ortholog group

## Functional classification
  KEGG Orthology (KO) > Brite Hierarchies > Protein families: signaling and cellular processes > Transporters
  Transporters > Other transporters > Pores ion channels

Name of this ortholog: nitrite transporter
KEGG ortholog K02598
Symbol: nirC

## Genes in model organisms
  Escherichia coli K-12 MG1655: nirC
  Bacillus subtilis subsp. subtilis 168: ywcJ

## Cross-references
  COG: COG2116
  GO: 0015513
  TC: 1.A.16.3

## References
  Peakman T et al. Nucleotide sequence, organisation and structural analysis of the products of genes in the nirB-cysG region of the Escherichia coli K-12 chromosome. Eur J Biochem 191:315-23 (1990) PMID:2200672
